MNXR152735: L arabinitol transport via passive diffusion

Reaction: L-arabinitol (MNXM740330) [side 1] = L-arabinitol (MNXM740330) [side 2]
Mass and charge balanced. Transport between compartments.

The same reaction in each source database:
- BiGG ABTt (L arabinitol transport via passive diffusion): L Arabinitol C5H12O5 [cytosol] = L Arabinitol C5H12O5 [extracellular]
- BiGG EX_abt_e (L Arabinitol exchange): L Arabinitol C5H12O5 [model boundary] = L Arabinitol C5H12O5 [extracellular]
- ModelSEED rxn05483 (RXN0-1683.ce.maizeexp.L-ARABITOL_L-ARABITOL; L-arabinitol transport via passive diffusion): L-Lyxitol [outside] = L-Lyxitol [inside]
- ModelSEED rxn38747 (TRANS-RXNBWI-115506.cd.maizeexp.L-ARABITOL_L-ARABITOL; L-arabinitol transport via passive diffusion): L-Lyxitol [inside] = L-Lyxitol [outside]
- VMH ABTtex: L-arabinitol [extracellular] => L-arabinitol [periplasm]
- VMH ABTti: L-arabinitol [cytosol] => L-arabinitol [extracellular]
